# NXN
Organism: Homo sapiens
Identifier: Q6DKJ4
Protein name: Nucleoredoxin

Regulation collected from pathway and interaction resources:
1. AR (Androgen receptor) regulates transcription of NXN [HTRIdb; PMID 20610535]
2. Binding partners, no direction known: DVL1 [SPIKE; PMID 16604061]

Intercellular roles and location: intracellular